Pyrvinium Drug Metabolism (PW132535)

Organism: Homo sapiens
Category: Metabolic

Description:
Pyrvinium is a drug that is not metabolized by the human body as determined by current research and biotransformer analysis. Pyrvinium passes through the liver and is then excreted from the body mainly through the kidney.

Proteins:
Solute carrier organic anion transporter family member 1B1 (SLCO1B1, Q9Y6L6)

Compounds and other labels in the diagram:
Liver

References:
PMID 29126136